Uricosurics
KEGG drug group DG02042

[Class]
* Musculo-skeletal system agent

[Members]
* D00475  Probenecid (JP18/USP/INN)  <JP/US>
* D00449  Sulfinpyrazone (JAN/USP/INN)
* D01056  Benzbromarone (JP18/USAN/INN)  <JP>
* D07279  Isobromindione (INN)
* Lesinurad
* D09921  Lesinurad (USAN/INN)
* D09922  Lesinurad sodium (USAN)
